Curated chemical-gene interactions, Comparative Toxicogenomics Database (part 1 of 3)
Organism: Mus musculus

The compound results in increased expression of protein:
- Ccnb1, Hells, Il1rl1, Jun, Mcm3, Orm1, Orm2, Phex, Prl2c3, Rad51ap1, Stmn1, Vegfa (PMID 20025956)
- Calr, Hmgb1 (PMID 36807623)
- Adora1 (PMID 7996441)
- Bax (PMID 12907610)
- Becn1 (PMID 30555576)

The compound results in decreased activity of protein:
- Cyp1a1, Cyp1a2, Cyp1b1, Cyp2a4, CYP2C9, CYP3A4 (PMID 18420780)
- Adora1 (PMID 22164264)

The compound results in decreased phosphorylation of protein:
- Akt1, Gsk3b, Rb1 (PMID 15126379)
- Jun, Mapk1, Mapk3 (PMID 17145898)

The compound results in decreased expression of mRNA:
- Fabp4, Lep, Lpl, Pparg (PMID 23727198)

The compound results in increased cleavage of protein:
- Casp3 (PMID 12907610)
- Map1lc3b (PMID 30555576)

The compound results in increased expression of mRNA:
- Egr1, Fos (PMID 10971643)

The compound results in decreased secretion of protein:
- Igf1, Ins1 (PMID 1995187)

The compound deficiency results in decreased expression of mRNA:
- Adora1 (PMID 29107002)

The compound analog binds to protein:
- Adora2a (PMID 10214707)

The compound results in decreased expression of protein modified form:
- Chek1 (PMID 21505179)

The compound results in increased phosphorylation of protein:
- Prkaa1 (PMID 28298333)

The compound results in increased activity of protein:
- Ryr1 (PMID 16484216)

The compound results in decreased mutagenesis of gene:
- Trp53 (PMID 15975959)

Interactions in context:
- [the compound co-treated with coclaurine co-treated with aegeline co-treated with higenamine co-treated with Yohimbine co-treated with Hydrolyzable Tannins] results in increased expression of ABCB4 mRNA (PMID 28843594)
- [the compound co-treated with coclaurine co-treated with aegeline co-treated with higenamine co-treated with Yohimbine co-treated with Hydrolyzable Tannins] results in increased expression of ABCC2 mRNA (PMID 28843594)
- [the compound co-treated with coclaurine co-treated with aegeline co-treated with higenamine co-treated with Yohimbine co-treated with Hydrolyzable Tannins] results in increased expression of ABCC3 mRNA (PMID 28843594)
- [the compound co-treated with 1-Methyl-4-phenyl-1,2,3,6-tetrahydropyridine] results in increased expression of ACTR1A mRNA (PMID 20230807)
- the compound promotes the reaction [1-Methyl-4-phenyl-1,2,3,6-tetrahydropyridine results in increased expression of ACTR1A mRNA] (PMID 20230807)
- [the compound co-treated with 1-Methyl-4-phenyl-1,2,3,6-tetrahydropyridine] results in increased expression of ADCY7 mRNA (PMID 20230807)
- the compound inhibits the reaction [1-Methyl-4-phenyl-1,2,3,6-tetrahydropyridine results in decreased expression of ADCY7 mRNA] (PMID 20230807)
- [the compound co-treated with 1-Methyl-4-phenyl-1,2,3,6-tetrahydropyridine] results in increased expression of ADGRL1 mRNA (PMID 20230807)
- the compound promotes the reaction [1-Methyl-4-phenyl-1,2,3,6-tetrahydropyridine results in increased expression of ADGRL1 mRNA] (PMID 20230807)
- [8-cyclopentyl-1,3-dimethylxanthine binds to and results in decreased activity of ADORA1 protein] inhibits the reaction [[the compound co-treated with [N(6)-cyclopentyladenosine binds to and results in increased activity of ADORA1 protein]] results in decreased susceptibility to Methamphetamine] (PMID 7996441)
- [the compound co-treated with Mianserin] results in decreased expression of ADORA1 mRNA (PMID 29882086)
- [the compound co-treated with [N(6)-cyclopentyladenosine binds to and results in increased activity of ADORA1 protein]] results in decreased susceptibility to Methamphetamine (PMID 7996441)
- [Citalopram co-treated with the compound deficiency] results in increased expression of ADORA1 mRNA (PMID 29107002)
- [Citalopram co-treated with the compound] results in decreased expression of ADORA1 mRNA (PMID 29107002)
- [Fluoxetine co-treated with the compound deficiency] results in increased expression of ADORA1 mRNA (PMID 29107002)
- ADORA2A protein affects the susceptibility to the compound (PMID 16470403)
- ADORA2A protein results in increased susceptibility to the compound (PMID 11172060)
- the compound analog binds to and results in decreased activity of ADORA2A protein (PMID 12077927)
- the compound binds to and results in decreased activity of ADORA2A protein (PMID 16470403)
- [the compound co-treated with 1-Methyl-4-phenyl-1,2,3,6-tetrahydropyridine] results in increased expression of AKR1A1 mRNA (PMID 20230807)
- the compound inhibits the reaction [1-Methyl-4-phenyl-1,2,3,6-tetrahydropyridine results in increased expression of AKR1A1 mRNA] (PMID 20230807)
- the compound inhibits the reaction [Lipopolysaccharides results in increased phosphorylation of AKT1 protein] (PMID 22974838)
- [the compound co-treated with 1-Methyl-4-phenyl-1,2,3,6-tetrahydropyridine] results in decreased expression of ALDH1A1 mRNA (PMID 20230807)
- the compound inhibits the reaction [1-Methyl-4-phenyl-1,2,3,6-tetrahydropyridine results in decreased expression of ALDH1A1 mRNA] (PMID 20230807)
- [the compound co-treated with coclaurine co-treated with aegeline co-treated with higenamine co-treated with Yohimbine co-treated with Hydrolyzable Tannins] results in increased expression of ALDOA mRNA (PMID 28843594)
- [the compound co-treated with 1-Methyl-4-phenyl-1,2,3,6-tetrahydropyridine] results in increased expression of APEX1 mRNA (PMID 20230807)
- the compound inhibits the reaction [1-Methyl-4-phenyl-1,2,3,6-tetrahydropyridine results in increased expression of APEX1 mRNA] (PMID 20230807)
- [the compound co-treated with 1-Methyl-4-phenyl-1,2,3,6-tetrahydropyridine] results in increased expression of ARF1 mRNA (PMID 20230807)
- the compound inhibits the reaction [1-Methyl-4-phenyl-1,2,3,6-tetrahydropyridine results in decreased expression of ARF1 mRNA] (PMID 20230807)
- ATG7 protein results in increased susceptibility to the compound (PMID 21081844)
- ATG7 results in increased susceptibility to the compound (PMID 21081844)
- ATM protein affects the susceptibility to [the compound co-treated with Benzo(a)pyrene] (PMID 20888899)
- ATP2A2 protein affects the susceptibility to the compound (PMID 19328205)
- [the compound co-treated with 1-Methyl-4-phenyl-1,2,3,6-tetrahydropyridine] results in increased expression of ATP6V0C mRNA (PMID 20230807)
- the compound inhibits the reaction [1-Methyl-4-phenyl-1,2,3,6-tetrahydropyridine results in decreased expression of ATP6V0C mRNA] (PMID 20230807)
- [the compound co-treated with 1-Methyl-4-phenyl-1,2,3,6-tetrahydropyridine] results in increased expression of ATP6V1B2 mRNA (PMID 20230807)
- the compound inhibits the reaction [1-Methyl-4-phenyl-1,2,3,6-tetrahydropyridine results in decreased expression of ATP6V1B2 mRNA] (PMID 20230807)
- [the compound co-treated with 1-Methyl-4-phenyl-1,2,3,6-tetrahydropyridine] results in increased expression of ATRN mRNA (PMID 20230807)
- the compound inhibits the reaction [1-Methyl-4-phenyl-1,2,3,6-tetrahydropyridine results in increased expression of ATRN mRNA] (PMID 20230807)
- [the compound co-treated with coclaurine co-treated with aegeline co-treated with higenamine co-treated with Yohimbine co-treated with Hydrolyzable Tannins] results in increased expression of AVPR1A mRNA (PMID 28843594)
- [the compound co-treated with bisphenol A] results in increased expression of BAX mRNA (PMID 31756439)
- [the compound co-treated with bisphenol A] results in decreased expression of BCL2L1 mRNA (PMID 31756439)
- 3-(2,4-dichloro-5-methoxyphenyl)-2-sulfanyl-4(3H)-quinazolinone inhibits the reaction [the compound results in increased expression of BECN1 protein] (PMID 30555576)
- 3-methyladenine inhibits the reaction [the compound results in increased expression of BECN1 protein] (PMID 30555576)
- [the compound co-treated with coclaurine co-treated with aegeline co-treated with higenamine co-treated with Yohimbine co-treated with Hydrolyzable Tannins] results in decreased expression of BHMT mRNA (PMID 28843594)
- [the compound co-treated with 1-Methyl-4-phenyl-1,2,3,6-tetrahydropyridine] results in increased expression of BNIP3 mRNA (PMID 20230807)
- the compound inhibits the reaction [1-Methyl-4-phenyl-1,2,3,6-tetrahydropyridine results in increased expression of BNIP3 mRNA] (PMID 20230807)
- [the compound co-treated with 1-Methyl-4-phenyl-1,2,3,6-tetrahydropyridine] results in increased expression of C1R mRNA (PMID 20230807)
- the compound inhibits the reaction [1-Methyl-4-phenyl-1,2,3,6-tetrahydropyridine results in increased expression of C1R mRNA] (PMID 20230807)
- the compound inhibits the reaction [1-Methyl-4-phenyl-1,2,3,6-tetrahydropyridine results in increased expression of C1S mRNA] (PMID 20230807)
- [the compound co-treated with 1-Methyl-4-phenyl-1,2,3,6-tetrahydropyridine] results in increased expression of CALM1 mRNA (PMID 20230807)
- the compound inhibits the reaction [1-Methyl-4-phenyl-1,2,3,6-tetrahydropyridine results in decreased expression of CALM1 mRNA] (PMID 20230807)
- the compound promotes the reaction [Doxorubicin results in increased expression of CALR protein] (PMID 36807623)
- Doxorubicin promotes the reaction [the compound results in increased expression of CALR protein] (PMID 36807623)
- [the compound co-treated with 1-Methyl-4-phenyl-1,2,3,6-tetrahydropyridine] results in increased expression of CASP9 mRNA (PMID 20230807)
- the compound inhibits the reaction [1-Methyl-4-phenyl-1,2,3,6-tetrahydropyridine results in increased expression of CASP9 mRNA] (PMID 20230807)
- the compound inhibits the reaction [[Galactosamine co-treated with Lipopolysaccharides] results in decreased activity of CAT protein] (PMID 22154906)
- [the compound co-treated with 1-Methyl-4-phenyl-1,2,3,6-tetrahydropyridine] results in decreased expression of CBX5 mRNA (PMID 20230807)
- the compound inhibits the reaction [1-Methyl-4-phenyl-1,2,3,6-tetrahydropyridine results in increased expression of CBX5 mRNA] (PMID 20230807)
- the compound inhibits the reaction [Cisplatin results in increased expression of CCNB1 protein] (PMID 9098629)
- the compound results in decreased activity of [CCND1 protein binds to CDK4 protein] (PMID 15126379)
- [the compound co-treated with 1-Methyl-4-phenyl-1,2,3,6-tetrahydropyridine] results in increased expression of CCNF mRNA (PMID 20230807)
- the compound inhibits the reaction [1-Methyl-4-phenyl-1,2,3,6-tetrahydropyridine results in increased expression of CCNF mRNA] (PMID 20230807)
- [the compound co-treated with coclaurine co-treated with aegeline co-treated with higenamine co-treated with Yohimbine co-treated with Hydrolyzable Tannins] results in increased expression of CCNG1 mRNA (PMID 28843594)
- [the compound co-treated with 1-Methyl-4-phenyl-1,2,3,6-tetrahydropyridine] results in decreased expression of CCNL2 mRNA (PMID 20230807)
- the compound inhibits the reaction [1-Methyl-4-phenyl-1,2,3,6-tetrahydropyridine results in increased expression of CCNL2 mRNA] (PMID 20230807)
- [the compound co-treated with coclaurine co-treated with aegeline co-treated with higenamine co-treated with Yohimbine co-treated with Hydrolyzable Tannins] results in increased expression of CD36 mRNA (PMID 28843594)
- [the compound co-treated with coclaurine co-treated with aegeline co-treated with higenamine co-treated with Yohimbine co-treated with Hydrolyzable Tannins] results in increased expression of CDC14B mRNA (PMID 28843594)
- [the compound co-treated with 1-Methyl-4-phenyl-1,2,3,6-tetrahydropyridine] results in increased expression of CDH11 mRNA (PMID 20230807)
- the compound inhibits the reaction [1-Methyl-4-phenyl-1,2,3,6-tetrahydropyridine results in decreased expression of CDH11 mRNA] (PMID 20230807)
- the compound inhibits the reaction [Cisplatin results in increased expression of CDK1 protein] (PMID 9098629)
- 3-(2,4-dichloro-5-methoxyphenyl)-2-sulfanyl-4(3H)-quinazolinone inhibits the reaction [the compound inhibits the reaction [2,2'-azobis(2-amidinopropane) results in increased expression of CDKN1A protein]] (PMID 30555576)
- 3-methyladenine inhibits the reaction [the compound inhibits the reaction [2,2'-azobis(2-amidinopropane) results in increased expression of CDKN1A protein]] (PMID 30555576)
- the compound inhibits the reaction [2,2'-azobis(2-amidinopropane) results in increased expression of CDKN1A protein] (PMID 30555576)
- [the compound co-treated with coclaurine co-treated with aegeline co-treated with higenamine co-treated with Yohimbine co-treated with Hydrolyzable Tannins] results in increased expression of CEMIP2 mRNA (PMID 28843594)
- [the compound co-treated with 1-Methyl-4-phenyl-1,2,3,6-tetrahydropyridine] results in increased expression of CETN3 mRNA (PMID 20230807)
- the compound inhibits the reaction [1-Methyl-4-phenyl-1,2,3,6-tetrahydropyridine results in increased expression of CETN3 mRNA] (PMID 20230807)
- [the compound co-treated with Ephedrine] affects the reaction [Sodium Glutamate results in decreased expression of CFD mRNA] (PMID 2307116)
- [the compound co-treated with Ephedrine] affects the reaction [Sodium Glutamate results in decreased expression of CFD protein] (PMID 2307116)
- the compound inhibits the reaction [Camptothecin results in increased expression of CHEK1 mRNA] (PMID 22403396)
- the compound inhibits the reaction [Camptothecin results in increased phosphorylation of CHEK1 protein] (PMID 22403396)
- [the compound co-treated with 1-Methyl-4-phenyl-1,2,3,6-tetrahydropyridine] results in increased expression of CKMT1 mRNA (PMID 20230807)
- the compound promotes the reaction [1-Methyl-4-phenyl-1,2,3,6-tetrahydropyridine results in increased expression of CKMT1 mRNA] (PMID 20230807)
- [the compound co-treated with 1-Methyl-4-phenyl-1,2,3,6-tetrahydropyridine] results in decreased expression of CLSTN1 mRNA (PMID 20230807)
- the compound inhibits the reaction [1-Methyl-4-phenyl-1,2,3,6-tetrahydropyridine results in decreased expression of CLSTN1 mRNA] (PMID 20230807)
- [the compound co-treated with 1-Methyl-4-phenyl-1,2,3,6-tetrahydropyridine] results in increased expression of CNN2 mRNA (PMID 20230807)
- the compound inhibits the reaction [1-Methyl-4-phenyl-1,2,3,6-tetrahydropyridine results in increased expression of CNN2 mRNA] (PMID 20230807)
- [the compound co-treated with 1-Methyl-4-phenyl-1,2,3,6-tetrahydropyridine] results in increased expression of COL1A1 mRNA (PMID 20230807)
- the compound inhibits the reaction [1-Methyl-4-phenyl-1,2,3,6-tetrahydropyridine results in increased expression of COL1A1 mRNA] (PMID 20230807)
- [the compound co-treated with Mianserin] results in decreased expression of COMT mRNA (PMID 29882086)
- [the compound co-treated with 1-Methyl-4-phenyl-1,2,3,6-tetrahydropyridine] results in increased expression of COQ8A mRNA (PMID 20230807)
- the compound inhibits the reaction [1-Methyl-4-phenyl-1,2,3,6-tetrahydropyridine results in decreased expression of COQ8A mRNA] (PMID 20230807)
- [the compound co-treated with 1-Methyl-4-phenyl-1,2,3,6-tetrahydropyridine] results in increased expression of COX7A2L mRNA (PMID 20230807)
- the compound inhibits the reaction [1-Methyl-4-phenyl-1,2,3,6-tetrahydropyridine results in decreased expression of COX7A2L mRNA] (PMID 20230807)
- [the compound co-treated with 1-Methyl-4-phenyl-1,2,3,6-tetrahydropyridine] results in increased expression of COX7C mRNA (PMID 20230807)
- the compound inhibits the reaction [1-Methyl-4-phenyl-1,2,3,6-tetrahydropyridine results in decreased expression of COX7C mRNA] (PMID 20230807)
- [the compound co-treated with 1-Methyl-4-phenyl-1,2,3,6-tetrahydropyridine] results in increased expression of CST3 mRNA (PMID 20230807)
- the compound inhibits the reaction [1-Methyl-4-phenyl-1,2,3,6-tetrahydropyridine results in decreased expression of CST3 mRNA] (PMID 20230807)
- [the compound co-treated with 1-Methyl-4-phenyl-1,2,3,6-tetrahydropyridine] results in increased expression of CTSB mRNA (PMID 20230807)
- the compound inhibits the reaction [1-Methyl-4-phenyl-1,2,3,6-tetrahydropyridine results in increased expression of CTSB mRNA] (PMID 20230807)
- [the compound co-treated with 1-Methyl-4-phenyl-1,2,3,6-tetrahydropyridine] results in increased expression of CTSL mRNA (PMID 20230807)
- the compound inhibits the reaction [1-Methyl-4-phenyl-1,2,3,6-tetrahydropyridine results in increased expression of CTSL mRNA] (PMID 20230807)
- [the compound co-treated with coclaurine co-treated with aegeline co-treated with higenamine co-treated with Yohimbine co-treated with Hydrolyzable Tannins] results in decreased expression of CXCL12 mRNA (PMID 28843594)
- [the compound co-treated with coclaurine co-treated with aegeline co-treated with higenamine co-treated with Yohimbine co-treated with Hydrolyzable Tannins] results in increased expression of CYP1A2 mRNA (PMID 28843594)
- CYP1A2 protein results in decreased methylation of the compound (PMID 11376689)
- [the compound co-treated with 1-Methyl-4-phenyl-1,2,3,6-tetrahydropyridine] results in increased expression of DCXR mRNA (PMID 20230807)
- the compound inhibits the reaction [1-Methyl-4-phenyl-1,2,3,6-tetrahydropyridine results in decreased expression of DCXR mRNA] (PMID 20230807)
- [the compound co-treated with 1-Methyl-4-phenyl-1,2,3,6-tetrahydropyridine] results in increased expression of DNAJA1 mRNA (PMID 20230807)
- the compound inhibits the reaction [1-Methyl-4-phenyl-1,2,3,6-tetrahydropyridine results in increased expression of DNAJA1 mRNA] (PMID 20230807)
- [the compound co-treated with 1-Methyl-4-phenyl-1,2,3,6-tetrahydropyridine] results in decreased expression of DNAJB9 mRNA (PMID 20230807)
- the compound inhibits the reaction [1-Methyl-4-phenyl-1,2,3,6-tetrahydropyridine results in increased expression of DNAJB9 mRNA] (PMID 20230807)
- [the compound co-treated with 1-Methyl-4-phenyl-1,2,3,6-tetrahydropyridine] results in increased expression of DPP4 mRNA (PMID 20230807)
- the compound inhibits the reaction [1-Methyl-4-phenyl-1,2,3,6-tetrahydropyridine results in increased expression of DPP4 mRNA] (PMID 20230807)
- DRD2 protein results in increased susceptibility to the compound (PMID 11172060)
- the compound inhibits the reaction [Camptothecin results in increased expression of E2F1 mRNA] (PMID 22403396)
- [the compound co-treated with 1-Methyl-4-phenyl-1,2,3,6-tetrahydropyridine] results in increased expression of ECM1 mRNA (PMID 20230807)
- the compound inhibits the reaction [1-Methyl-4-phenyl-1,2,3,6-tetrahydropyridine results in decreased expression of ECM1 mRNA] (PMID 20230807)
- [the compound co-treated with 1-Methyl-4-phenyl-1,2,3,6-tetrahydropyridine] results in increased expression of EEF1A1 mRNA (PMID 20230807)
- the compound inhibits the reaction [1-Methyl-4-phenyl-1,2,3,6-tetrahydropyridine results in increased expression of EEF1A1 mRNA] (PMID 20230807)
- [the compound co-treated with 1-Methyl-4-phenyl-1,2,3,6-tetrahydropyridine] results in increased expression of EEF2 mRNA (PMID 20230807)
- the compound inhibits the reaction [1-Methyl-4-phenyl-1,2,3,6-tetrahydropyridine results in increased expression of EEF2 mRNA] (PMID 20230807)
- [the compound co-treated with 1-Methyl-4-phenyl-1,2,3,6-tetrahydropyridine] results in increased expression of EFNA1 mRNA (PMID 20230807)
- the compound inhibits the reaction [1-Methyl-4-phenyl-1,2,3,6-tetrahydropyridine results in decreased expression of EFNA1 mRNA] (PMID 20230807)
- [the compound co-treated with 1-Methyl-4-phenyl-1,2,3,6-tetrahydropyridine] results in increased expression of EFNB3 mRNA (PMID 20230807)
- the compound inhibits the reaction [1-Methyl-4-phenyl-1,2,3,6-tetrahydropyridine results in increased expression of EFNB3 mRNA] (PMID 20230807)
- [Cocaine co-treated with the compound] results in increased expression of EGR1 mRNA (PMID 10971643)
- Cocaine promotes the reaction [the compound results in increased expression of EGR1 mRNA] (PMID 10971643)
- the compound affects the reaction [1-Methyl-4-phenyl-1,2,3,6-tetrahydropyridine results in decreased expression of EIF4E mRNA] (PMID 20230807)
- [the compound co-treated with 1-Methyl-4-phenyl-1,2,3,6-tetrahydropyridine] results in decreased expression of EIF4E mRNA (PMID 20230807)
- [the compound co-treated with 1-Methyl-4-phenyl-1,2,3,6-tetrahydropyridine] results in increased expression of EIF5 mRNA (PMID 20230807)
- the compound inhibits the reaction [1-Methyl-4-phenyl-1,2,3,6-tetrahydropyridine results in increased expression of EIF5 mRNA] (PMID 20230807)
- [the compound co-treated with 1-Methyl-4-phenyl-1,2,3,6-tetrahydropyridine] results in decreased expression of ENO1 mRNA (PMID 20230807)
- the compound inhibits the reaction [1-Methyl-4-phenyl-1,2,3,6-tetrahydropyridine results in decreased expression of ENO1 mRNA] (PMID 20230807)
- [the compound co-treated with 1-Methyl-4-phenyl-1,2,3,6-tetrahydropyridine] results in increased expression of ERN1 mRNA (PMID 20230807)
- the compound promotes the reaction [1-Methyl-4-phenyl-1,2,3,6-tetrahydropyridine results in increased expression of ERN1 mRNA] (PMID 20230807)
- [the compound co-treated with 1-Methyl-4-phenyl-1,2,3,6-tetrahydropyridine] results in increased expression of ERP44 mRNA (PMID 20230807)
- the compound inhibits the reaction [1-Methyl-4-phenyl-1,2,3,6-tetrahydropyridine results in increased expression of ERP44 mRNA] (PMID 20230807)
- [the compound co-treated with 1-Methyl-4-phenyl-1,2,3,6-tetrahydropyridine] results in increased expression of EZR mRNA (PMID 20230807)
- the compound inhibits the reaction [1-Methyl-4-phenyl-1,2,3,6-tetrahydropyridine results in decreased expression of EZR mRNA] (PMID 20230807)
- [the compound co-treated with coclaurine co-treated with aegeline co-treated with higenamine co-treated with Yohimbine co-treated with Hydrolyzable Tannins] results in decreased expression of FASN mRNA (PMID 28843594)
- [the compound co-treated with 1-Methyl-4-phenyl-1,2,3,6-tetrahydropyridine] results in increased expression of FBXL12 mRNA (PMID 20230807)
- the compound inhibits the reaction [1-Methyl-4-phenyl-1,2,3,6-tetrahydropyridine results in decreased expression of FBXL12 mRNA] (PMID 20230807)
- [Cocaine co-treated with the compound] results in increased expression of FOS mRNA (PMID 10971643)
- Cocaine promotes the reaction [the compound results in increased expression of FOS mRNA] (PMID 10971643)
- [the compound co-treated with 1-Methyl-4-phenyl-1,2,3,6-tetrahydropyridine] results in decreased expression of FYN mRNA (PMID 20230807)
- the compound inhibits the reaction [1-Methyl-4-phenyl-1,2,3,6-tetrahydropyridine results in decreased expression of FYN mRNA] (PMID 20230807)
- [the compound co-treated with 1-Methyl-4-phenyl-1,2,3,6-tetrahydropyridine] results in increased expression of GALE mRNA (PMID 20230807)
- the compound promotes the reaction [1-Methyl-4-phenyl-1,2,3,6-tetrahydropyridine results in increased expression of GALE mRNA] (PMID 20230807)
- [the compound co-treated with 1-Methyl-4-phenyl-1,2,3,6-tetrahydropyridine] results in decreased expression of GAPDH mRNA (PMID 20230807)
- the compound inhibits the reaction [1-Methyl-4-phenyl-1,2,3,6-tetrahydropyridine results in decreased expression of GAPDH mRNA] (PMID 20230807)
- [the compound co-treated with coclaurine co-treated with aegeline co-treated with higenamine co-treated with Yohimbine co-treated with Hydrolyzable Tannins] results in increased expression of GCLC mRNA (PMID 28843594)
- the compound promotes the reaction [N-Methyl-3,4-methylenedioxyamphetamine results in increased expression of GFAP protein] (PMID 19882200)
- [the compound co-treated with 1-Methyl-4-phenyl-1,2,3,6-tetrahydropyridine] results in decreased expression of GHITM mRNA (PMID 20230807)
- the compound inhibits the reaction [1-Methyl-4-phenyl-1,2,3,6-tetrahydropyridine results in decreased expression of GHITM mRNA] (PMID 20230807)
- [the compound co-treated with 1-Methyl-4-phenyl-1,2,3,6-tetrahydropyridine] results in increased expression of GMFB mRNA (PMID 20230807)
- the compound promotes the reaction [1-Methyl-4-phenyl-1,2,3,6-tetrahydropyridine results in increased expression of GMFB mRNA] (PMID 20230807)
- GNAL protein results in increased susceptibility to the compound (PMID 11404425)
- [the compound co-treated with 1-Methyl-4-phenyl-1,2,3,6-tetrahydropyridine] results in increased expression of GOLT1B mRNA (PMID 20230807)
- the compound inhibits the reaction [1-Methyl-4-phenyl-1,2,3,6-tetrahydropyridine results in increased expression of GOLT1B mRNA] (PMID 20230807)
- the compound promotes the reaction [bisphenol A results in decreased expression of GPX1 mRNA] (PMID 31756439)
- [the compound co-treated with 1-Methyl-4-phenyl-1,2,3,6-tetrahydropyridine] results in increased expression of GPX3 mRNA (PMID 20230807)
- the compound inhibits the reaction [1-Methyl-4-phenyl-1,2,3,6-tetrahydropyridine results in increased expression of GPX3 mRNA] (PMID 20230807)
- [the compound co-treated with bisphenol A] results in decreased expression of GPX4 mRNA (PMID 31756439)
- [the compound co-treated with 1-Methyl-4-phenyl-1,2,3,6-tetrahydropyridine] results in increased expression of GRID2 mRNA (PMID 20230807)
- the compound inhibits the reaction [1-Methyl-4-phenyl-1,2,3,6-tetrahydropyridine results in increased expression of GRID2 mRNA] (PMID 20230807)
- [the compound co-treated with coclaurine co-treated with aegeline co-treated with higenamine co-treated with Yohimbine co-treated with Hydrolyzable Tannins] results in increased expression of GSR mRNA (PMID 28843594)
- [the compound co-treated with 1-Methyl-4-phenyl-1,2,3,6-tetrahydropyridine] results in increased expression of GSTM6 mRNA (PMID 20230807)
- the compound promotes the reaction [1-Methyl-4-phenyl-1,2,3,6-tetrahydropyridine results in increased expression of GSTM6 mRNA] (PMID 20230807)
- [the compound co-treated with 1-Methyl-4-phenyl-1,2,3,6-tetrahydropyridine] results in decreased expression of HBA-A1 mRNA (PMID 20230807)
- the compound inhibits the reaction [1-Methyl-4-phenyl-1,2,3,6-tetrahydropyridine results in decreased expression of HBA-A1 mRNA] (PMID 20230807)
- [the compound co-treated with 1-Methyl-4-phenyl-1,2,3,6-tetrahydropyridine] results in increased expression of HELLS mRNA (PMID 20230807)
- the compound inhibits the reaction [1-Methyl-4-phenyl-1,2,3,6-tetrahydropyridine results in increased expression of HELLS mRNA] (PMID 20230807)

Compound: Caffeine (MeSH D002110)
